TNFRSF10B
Type: protein
Organism: Homo sapiens
Identifier: O14763
Protein name: Tumor necrosis factor receptor superfamily member 10B

Curated causal relations that act on it:
- TNFSF10 (Tumor necrosis factor ligand superfamily member 10) up-regulates TNFRSF10B by binding.
  Evidence (PMID 14585074; Homo sapiens): Trail interacts with tril-r1 and trail-r2 and activetes them
  Evidence (PMID 15766588; Homo sapiens): Tumour necrosis factor-related apoptosis inducing ligand (trail) receptor 2 (trail-r2) also known as tnfrsf10b (tumour necrosis factor receptor (tnfr) super family 10b) or killer/dr5, a member of the tnfr family, is a promising candidate tumour suppressor gene at 8p21-22.
- TP53 (Cellular tumor antigen p53) increases the expression of TNFRSF10B by transcriptional regulation (indirect).
  Evidence (PMID 15964798; Homo sapiens): Reduction in p53 expression also blocks p65 binding to the intronic region of the dr5 gene, indicating cooperation between p53 and p65 in dr5 expression. (articolo-abstract)
  Evidence (PMID 14585074; Homo sapiens; Nuclear p53): Cd95l, cd95, and the trail death receptors are induced by the tumour suppressor p53
- RNF183 (E3 ubiquitin-protein ligase RNF183) destabilizes TNFRSF10B by polyubiquitination.
  Evidence (PMID 31889078; Homo sapiens, HEK-293 cell): RNF183 mediated K63-linked ubiquitination and lysosomal degradation of DR5.
- YY1 (Transcriptional repressor protein YY1) represses the expression of TNFRSF10B by transcriptional regulation.
  Evidence (PMID 34589486; Homo sapiens, melanoma cell): Depletion of FKBP51 impairs the acetylation status of YY1 and interferes with its binding on the DR5 promoter. The lack of the repressor activity of YY1 increases DR5 transcription and sensitizes melanoma cell to TRAIL-induced apoptosis.